(2E)-3-[(3aS,4S,5R,7aS)-5-hydroxy-7a-methyl-1-oxo-octahydro-1H-inden-4-yl]prop-2-enoyl-CoA (cpd24029) in ModelSEED biochemistry

formula C34H48N7O19P3S, charge -4, mass 987.0; SMILES CC(C)(COP(=O)([O-])OP(=O)([O-])OC[C@H]1O[C@@H](n2cnc3c(N)ncnc32)[C@H](O)[C@@H]1OP(=O)([O-])[O-])[C@@H](O)C(=O)NCCC(=O)NCCSC(=O)/C=C/[C@@H]1[C@H](O)CC[C@]2(C)C(=O)CC[C@@H]12; InChIKey MHYJAWUBQZNCMM-OQKZBKOQSA-J

Synonyms: (E)-5OH-HIPE-CoA(4-)

MetaCyc CPD-13756; ChEBI 167059

Formed in:
- Acceptor + 5-hydroxy-3-[(3aS,4S,5R,7aS)-7a-methyl-1,5-dioxo-octahydro-1H-inden-4-yl]propanoyl-CoA <=> (2E)-3-[(3aS,4S,5R,7aS)-5-hydroxy-7a-methyl-1-oxo-octahydro-1H-inden-4-yl]prop-2-enoyl-CoA + Donor-H2 (rxn23151, EC 1.3.99.-)
- 3-[(3aS,4S,5R,7aS)-5-hydroxy-7a-methyl-1-oxo-octahydro-1H-inden-4-yl]-3-hydroxypropanoyl-CoA <=> H2O + (2E)-3-[(3aS,4S,5R,7aS)-5-hydroxy-7a-methyl-1-oxo-octahydro-1H-inden-4-yl]prop-2-enoyl-CoA (rxn23152, EC 4.2.1.-)
- 5-hydroxy-3-[(3aS,4S,5R,7aS)-7a-methyl-1,5-dioxo-octahydro-1H-inden-4-yl]propanoyl-CoA + Sulfur-Acceptors <=> 2 H+ + (2E)-3-[(3aS,4S,5R,7aS)-5-hydroxy-7a-methyl-1-oxo-octahydro-1H-inden-4-yl]prop-2-enoyl-CoA + Donor-H2 (rxn56076)